MNXR104792: Fatty Acid Intracellular Transport, Mitochondrial

Reaction: (9Z,12Z,15Z,18Z)-tetracosatetraenoyl-CoA [side 1] = (9Z,12Z,15Z,18Z)-tetracosatetraenoyl-CoA [side 2]
Mass and charge balanced. Transport between compartments.
Compounds:
- (9Z,12Z,15Z,18Z)-tetracosatetraenoyl-CoA (MNXM1104014; chebi:74087), C45H70N7O17P3S, charge -4, SMILES CCCCC/C=C\C/C=C\C/C=C\C/C=C\CCCCCCCC(=O)SCCNC(=O)CCNC(=O)[C@H](O)C(C)(C)COP(=O)([O-])OP(=O)([O-])OC[C@H]1O[C@@H](N2C=NC3=C2N=CN=C3N)[C@H](O)[C@@H]1OP(=O)([O-])[O-]

The same reaction in each source database:
- BiGG TETTET6COAtm (Fatty Acid Intracellular Transport, Mitochondrial): Tetracosatetraenoyl coenzyme A [mitochondrion] = Tetracosatetraenoyl coenzyme A [cytosol]
- BiGG TETTET6COAtx (Fatty acid intracellular transport): Tetracosatetraenoyl coenzyme A [peroxisome] = Tetracosatetraenoyl coenzyme A [cytosol]
- VMH TETTET6COAtm: tetracosatetraenoyl coenzyme A [cytosol] => tetracosatetraenoyl coenzyme A [mitochondrion]
- VMH TETTET6COAtx: tetracosatetraenoyl coenzyme A [cytosol] => tetracosatetraenoyl coenzyme A [peroxisome]
